Oxigen transport in Arabidopsis thaliana
Subsystem of OptFlux repository model AraGEM, a genome-scale metabolic model of Arabidopsis thaliana. It holds 4 reactions.

1. difusion (Ex3)
   Oxygen_c [cytosol] <=> Oxygen_ext [external]

2. TCM27
   Oxygen_c [cytosol] <=> Oxygen_m [mitochondrion]

3. TCP25
   Oxygen_c [cytosol] <=> Oxygen_p [plastid]

4. TCX12
   Oxygen_c [cytosol] <=> Oxygen_x [peroxisome]